Organism: Homo sapiens

Regulation collected from pathway and interaction resources:
1. ARAF (Serine/threonine-protein kinase A-Raf) activates [this gene product] [PhosphoSite, SIGNOR, iPTMnet; PMID 26251448, 26310448]
2. SGK1 (Serine/threonine-protein kinase Sgk1) acts on [this gene product] [HINT, HPRD, PhosphoPoint, REACH, Sparser; PMID 11751930, 12387817]
3. PDPK1 (3-phosphoinositide-dependent protein kinase 1) acts on [this gene product] [HPRD, PhosphoPoint; PMID 12387817]
4. PRKACA (cAMP-dependent protein kinase catalytic subunit alpha) acts on [this gene product] [HPRD, PhosphoPoint; PMID 12954600]
5. SGK3 (Serine/threonine-protein kinase Sgk3) acts on [this gene product] [HPRD, PhosphoPoint; PMID 11751930]
6. AR (Androgen receptor) regulates transcription of [this gene product] [HTRIdb; PMID 20610535]
7. MYC (Myc proto-oncogene protein) induces transcription of [this gene product] [DoRothEA-A, HTRI, HTRIdb, RegNetwork, TRED, DoRothEA confidence A; PMID 12695333]
8. Phosphorylation at Ser303 by ARAF [PhosphoSite, SIGNOR; PMID 26310448]
9. Binding partners, no direction known: ACTN4 [HPRD, SPIKE; PMID 11948184, 16713569]; CFTR [DOMINO, HINT, HPRD, InnateDB, IntAct, Lit-BM-17, SPIKE; PMID 12369822, 10893422, 16203867, 17110338, 26618866, 15553237, 9671706, 18754678, 28360110, 17145710]; DHRS2 [ELM, LMPID; PMID 17384233]; EZR [BioGRID, HINT, HPRD, Lit-BM-17; PMID 12080047, 9748260, 33961781, 23414517]; KCNJ1 [HPRD, Lit-BM-17; PMID 14604981]; LPAR2 [HPRD, SPIKE, Wang; PMID 16203867, 17145710]; PDGFRB [DOMINO, SPIKE, Wang; PMID 16456542]; PODXL [BioGRID, HINT, HPRD, IntAct; PMID 15642748, 11457882, 11997330, 33961781, 35271311]; PTEN [DOMINO, HPRD, IntAct, SPIKE, Wang; PMID 16456542]; PTH1R [HPRD, Lit-BM-17; PMID 12075354]; SIAH1 [HPRD, Lit-BM-17, SPIKE; PMID 12421809, 16713569]; SLC26A3 [DOMINO, IntAct, Lit-BM-17, SPIKE; PMID 12369822]; WWTR1 [BioGRID, HINT, HPRD, IntAct; PMID 11118213, 33961781]; YAP1 [DOMINO, HINT, IntAct, SPIKE; PMID 16166090, 24255178, 33961781]

Intercellular roles and location: intracellular, ion channel, plasma membrane, transporter

Target: NHERF2
Identifier: Q15599
Protein name: Na(+)/H(+) exchange regulatory cofactor NHE-RF2